Inner ear Ionocyte differentiation enabled by mafba Drer
GO-CAM causal activity model. Organism: Danio rerio.

Activities:
1. activity of mafba [mutant phenotype: PMID 34829928]
   is causally upstream of or within ionocyte differentiation [mutant phenotype: PMID 34829928]

Gene products: mafba